Caption: SARS-CoV-2 infection induces lysosomal dysfunction. SARS-CoV-2 infection leads to lysosome deacidification and promotes lysosomal exocytosis. SARS-CoV-2-hijacked lysosomes participate in the degradation and recycling of intracellular and extracellular material through autophagy and endocytosis to provide energy and source molecules. Exocytosis of SARS-CoV-2-hijacked lysosomes contributes to PM repair, the immune response, pathogen elimination, and progeny virus release in stores. SARS-CoV-2-hijacked lysosomes sense nutrients and activate metabolic signal transduction.
Paper: Potential Antiviral Strategy Exploiting Dependence of SARS-CoV-2 Replication on Lysosome-Based Pathway. Yungang Lan, et al. Int J Mol Sci. 2022 Jun;23(11):6188. PMC9181800, F2
Pathway figure: Antiviral Strategy Exploiting Dependence of SARS-CoV-2 Replication on Lysosome-Based Pathway
